Enzyme class EC 1.8.3.-: Oxidoreductases > Acting on a sulfur group of donors > With oxygen as acceptor

Members:

- EC 1.8.3.1: sulfite oxidase. sulfite + O2 + H2O = sulfate + H2O2
- EC 1.8.3.2: thiol oxidase. 2 R'C(R)SH + O2 = R'C(R)S-S(R)CR' + H2O2
- EC 1.8.3.3: glutathione oxidase. 2 glutathione + O2 = glutathione disulfide + H2O2
- EC 1.8.3.4: methanethiol oxidase. methanethiol + O2 + H2O = hydrogen sulfide + formaldehyde + H2O2 + H(+)
- EC 1.8.3.5: prenylcysteine oxidase. an S-polyprenyl-L-cysteine + O2 + H2O = a polyprenal + L-cysteine + H2O2
- EC 1.8.3.6: farnesylcysteine lyase. S-(2E,6E)-farnesyl-L-cysteine + O2 + H2O = (2E,6E)-farnesal + L-cysteine + H2O2
- EC 1.8.3.7: formylglycine-generating enzyme. L-cysteinyl-[sulfatase] + 2 a thiol + O2 = an organic disulfide + 3-oxo-L-alanyl-[sulfatase] + hydrogen sulfide + H2O + H(+)
